Consequences of lamin B1 accumulation on redox balance, senescence and neurological defects
Oxidative stress induces an ATM-independent senescence pathway through p38 MAPK-mediated lamin B1 accumulation. Aurelia Barascu, et al. EMBO J. 2012 Mar 7;31(5):1080-1094. PMC3297999, F9

Consequences of lamin B1 accumulation on redox balance, senescence and neurological defects. Oxidative stress leads to an increase of levels of lamin B1 through activation of p38 MAPK. Our data show an important role for lamin B1 protein in the control of oxidative stress, by regulating the ROS levels and improving cell viability. In case of persistent oxidative stress (such as in A-T cells), prolonged accumulation of lamin B1 levels leads to senescence and/or neurological defects. Indeed, lamin B1 can impact on nuclear architecture morphology and senescence, as shown in the present report, as well as on myelin gene synthesis as it was reported in .

Automatic matches of the figure's words to Homo sapiens gene names (unchecked): ATM, MAPK9, MAPK11, MAPK12, MAPK8, MAPK10, MAPK13, MAPK14, MAPK3, MAPK1
